Relations of Homo sapiens GSTZ1 in KEGG, through Pathway Commons
The pairs below are inferred automatically from reactions and complexes. Any citations are for those, not for the pair itself.

GSTZ1 catalyses a step that follows the step catalysed by GLO1; HAGH [PMID 8244977, 8550579, 9380738, 9705753, 9755286, 10409626 and 3 more].
GSTZ1 catalyses a step that precedes the step catalysed by GLO1.